Reaction: 3-O-beta-Cellobiosyl-beta-D-glucoside (MNXM163187) + 3,4-dinitrophenol (MNXM36070) = 3,4-Dinitrophenyl-3-O-beta-cellobiosyl-beta-D-glucoside (MNXM166086) + H2O (WATER)
Not balanced or not checked.
Compounds:
- 3-O-beta-Cellobiosyl-beta-D-glucoside (MNXM163187; sabiorkM:25450)
- 3,4-dinitrophenol (MNXM36070; chebi:39358), C6H4N2O5, charge 0, SMILES O=[N+]([O-])C1=CC=C(O)C=C1[N+](=O)[O-]
- 3,4-Dinitrophenyl-3-O-beta-cellobiosyl-beta-D-glucoside (MNXM166086; sabiorkM:25419)
- H2O (WATER; mnx:WATER), H2O, charge 0, SMILES [H]O[H]

The same reaction in each source database:
- SABIO-RK: H2O + 3,4-Dinitrophenyl-3-O-beta-cellobiosyl-beta-D-glucoside = 3,4-Dinitrophenol + 3-O-beta-Cellobiosyl-beta-D-glucoside

Names: licheninase
EC numbers: 3.2.1.73 (licheninase)
Source identifiers: SABIO-RK 10505
MetaNetX MNXR129780
